Pathway: L-isoleucine biosynthesis
Organism: Bordetella pertussis (strain Tohama I / ATCC BAA-589 / NCTC 13251)

Class: Amino-acid biosynthesis

Sub-pathway: L-isoleucine from 2-oxobutanoate
Step 2 of 4: Ketol-acid reductoisomerase (NADP(+)), gene ilvC (BP0791), UniProt Q7VZU4, EC 1.1.1.86
  (2R)-2,3-dihydroxy-3-methylbutanoate + NADP(+) = (2S)-2-acetolactate + NADPH + H(+) [RHEA:22068]
  (2R,3R)-2,3-dihydroxy-3-methylpentanoate + NADP(+) = (S)-2-ethyl-2-hydroxy-3-oxobutanoate + NADPH + H(+) [RHEA:13493]
  Cofactors: Mg(2+)
  Function: Involved in the biosynthesis of branched-chain amino acids (BCAA). Catalyzes an alkyl-migration followed by a ketol-acid reduction of (S)-2-acetolactate (S2AL) to yield (R)-2,3-dihydroxy-isovalerate. In the isomerase reaction, S2AL is rearranged via a Mg-dependent methyl migration to produce 3-hydroxy-3-methyl-2-ketobutyrate (HMKB). In the reductase reaction, this 2-ketoacid undergoes a metal-dependent reduction by NADPH to yield (R)-2,3-dihydroxy-isovalerate.
  Evidence for the pathway: by sequence model
Step 3 of 4: Dihydroxy-acid dehydratase 1, gene ilvD1 (BP0289), UniProt Q7W069, EC 4.2.1.9
  (2R)-2,3-dihydroxy-3-methylbutanoate => 3-methyl-2-oxobutanoate + H2O [RHEA:24809]
  (2R,3R)-2,3-dihydroxy-3-methylpentanoate => (S)-3-methyl-2-oxopentanoate + H2O [RHEA:27694]
  Cofactors: [2Fe-2S] cluster, Mg(2+)
  Evidence for the pathway: by sequence model
Step 3 of 4: Dihydroxy-acid dehydratase 2, gene ilvD2 (BP3043), UniProt Q7VUN6, EC 4.2.1.9
  (2R)-2,3-dihydroxy-3-methylbutanoate => 3-methyl-2-oxobutanoate + H2O [RHEA:24809]
  (2R,3R)-2,3-dihydroxy-3-methylpentanoate => (S)-3-methyl-2-oxopentanoate + H2O [RHEA:27694]
  Cofactors: [2Fe-2S] cluster, Mg(2+)
  Function: Functions in the biosynthesis of branched-chain amino acids. Catalyzes the dehydration of (2R,3R)-2,3-dihydroxy-3-methylpentanoate (2,3-dihydroxy-3-methylvalerate) into 2-oxo-3-methylpentanoate (2-oxo-3-methylvalerate) and of (2R)-2,3-dihydroxy-3-methylbutanoate (2,3-dihydroxyisovalerate) into 2-oxo-3-methylbutanoate (2-oxoisovalerate), the penultimate precursor to L-isoleucine and L-valine, respectively.
  Evidence for the pathway: by sequence model
